Organisms with evidence: Enterococcus faecalis, Listeria monocytogenes, Bacillus subtilis subsp. subtilis str. 168, Thermoplasma acidophilum, Escherichia coli str. K-12 substr. MG1655
Source: MetaCyc

Reaction steps:
1. a [lipoyl-carrier protein]-N6-lipoyl-L-lysine + H2O => a [lipoyl-carrier protein]-L-lysine + (R)-lipoate (EC 3.5.1.M22)
   enzyme: lipoamidase, gene not recorded; cofactors: Mn2+
   enzyme: lipoamidase [Enterococcus faecalis], encoded by lpa (Q5XVM9)
2. H+ + (R)-lipoate + ATP => (lipoyl)adenylate + diphosphate (EC 2.7.7.63)
   enzyme: lipoate adenylyl transferase [Listeria monocytogenes], encoded by lplA1 (Q8Y8H3), lplA2 (Q8Y8X8)
   enzyme: lipoate-protein ligase [Bacillus subtilis], encoded by lplJ (BSU10250); located in cytosol
   enzyme: lipoate-ATP adenylate transferase [Thermoplasma acidophilum], encoded by lplA (Ta0514) + lplB (Ta0513)
   enzyme: lipoate-ATP adenylate transferase [Escherichia coli], encoded by lplA (b4386); located in cytosol
3. (lipoyl)adenylate + [glycine cleavage system lipoyl-carrier protein]-L-lysine => a [glycine-cleavage complex H protein] N6-lipoyl-L-lysine + AMP + 2 H+ (EC 2.7.7.63)
   enzyme: lipoate—protein ligase [Listeria monocytogenes], encoded by lplA1 (Q8Y8H3), lplA2 (Q8Y8X8)
4. a [glycine-cleavage complex H protein] N6-lipoyl-L-lysine + a [lipoyl-carrier protein]-L-lysine <=> a [lipoyl-carrier protein]-N6-lipoyl-L-lysine + [glycine cleavage system lipoyl-carrier protein]-L-lysine (EC 2.3.1.200)
   enzyme: lipoyl-[GcvH]:protein N-lipoyltamidoransferase [Listeria monocytogenes], encoded by lipL (lmo2566)

Genes (7): lpa, lplA1, lplJ, lplA2, lplA, lplB, lipL

This is the pathway lipoate salvage II

Identifier: PWY-6984
Pathway class: Lipoate Biosynthesis and Salvage
Expected taxonomic range: Bacteria
